TCEAL5: innate immunity interactions
Curated in InnateDB. Organism: Homo sapiens.

Ubiquitination reaction involving TCEAL5 and UBB (ubiquitination reaction). ubiquitinase assay, T cell, T-lymphocyte cell line, PMID 24816145